Reaction: H+ + NADPH + O2 + Hexadecane <-> H2O + NADP+ + 1-Hexadecanol (SABIO-RK)

Bacillus thermodenitrificans: long-chain alkane monooxygenase (EC 1.14.14.28), ladA (A4IU28). Source: Engineering of LadA for enhanced hexadecane oxidation using random- and site-directed mutagenesis (PMID 22526792).
  Hexadecane + H+ + NADPH + O2 => 1-Hexadecanol + NADP+ + H2O
  Hexadecane + NADPH + O2 + H+ => H2O + NADP+ + 1-Hexadecanol
  H+ + O2 + NADPH + Hexadecane => 1-Hexadecanol + NADP+ + H2O
  O2 + Hexadecane + NADPH + H+ => 1-Hexadecanol + H2O + NADP+
  O2 + H+ + NADPH + Hexadecane => 1-Hexadecanol + H2O + NADP+
  O2 + NADPH + Hexadecane + H+ => 1-Hexadecanol + NADP+ + H2O
  O2 + H+ + NADPH + Hexadecane => H2O + NADP+ + 1-Hexadecanol
  NADPH + Hexadecane + O2 + H+ => NADP+ + 1-Hexadecanol + H2O